HSCARG Negatively Regulates the Cellular Antiviral RIG-I Like Receptor Signaling Pathway by Inhibiting TRAF3 Ubiquitination via Recruiting OTUB1
HSCARG Negatively Regulates the Cellular Antiviral RIG-I Like Receptor Signaling Pathway by Inhibiting TRAF3 Ubiquitination via Recruiting OTUB1. Yanyan Peng, et al. PLoS Pathog. 2014 Apr;10(4):e1004041. PMC3999155, F6

Followed viral infection, HSCARG interacts with TRAF3, and cooperates with OTUB1 to remove Lys63-linked polyubiquitin chain from TRAF3. This further decreases the recruitment of IKKε and results in decreased phosphorylation of IKKε and IRF3, and finally reduces the production of IFN-β.

Possible Homo sapiens genes, matched automatically to the figure's text: MAVS, TRAF3, OTUB1, TBK1, IRF3
